Pathway figure: EGFR role in the placenta development
Paper: EGF receptor in organ development, tissue homeostasis and regeneration. Claudia Tito, et al. J Biomed Sci. 2025;32(NA). PMC11837477, F3
Candidate Homo sapiens genes, from OCR of the figure and alias matching: EGF, EGFR, MMP9, MMP2, STAT3, PDK1, ID3, KISS1

Caption: The EGFR role in the placenta development. This image shows both EGFR role in the generation of healthy placenta and in the Preeclampsia disease, due to its dysregulation. A, B Healthy placenta: A EGFR leads to a reduction of KISS1, via AKT activation and ID3 downregulation, promoting trophoblast cell invasion, essential to anchor placental villi to the maternal decidua. B Trophoblast cellular invasion and embryo implantation are favored by extracellular matrix (ECM) remodeling due to activation of different metalloproteases expression, such as MMP9 and MMP2, upon EGF/EGFR signaling in trophoblast cells. C, D, Preeclampsia disorder: C The upregulation of EGFR, caused by hypoxic condition, leads to the activation of ERK1/2 and STAT3, and induces the secretion of the antiangiogenic molecule sFlt-1 (soluble FMS-like tyrosine kinase-1) from placenta. sFlt-1 sequesters VEGF and impairs VEGFR activation, affecting angiogenesis process in the placenta. D Bisphenol S (BPS) plays a role as ligand of EGFR, impairing its downstream signaling pathways activation and causing a reduction of proliferation and invasion of extravillous trophoblast cells. These events affect the development of placenta
